Pathway figure: Flow diagram of the present study
Paper: Comprehensive gene and pathway analysis of cervical cancer progression. Yuexiong Yi, et al. Oncol Lett. 2020 Apr;19(4):3316-3332. PMC7074609, F1

Caption: Flow diagram of the present study. FC, fold change; DEGs, differentially expressed genes; STRING, Search Tool for the Retrieval of Interacting Genes/Proteins; GO, Gene Ontology; FDR, false discovery rate; KEGG, Kyto Encyclopedia of Genes and Genomes; PPI, protein-protein interaction.
